# CDKN2 cyclin-dependent kinase inhibitor
Organism: Homo sapiens
Source: UniProt family, family

Members (4):
CDKN2A, CDKN2B, CDKN2C, CDKN2D